Pathway figure: Pivotal role of the GuaAB proteins in the purine salvage pathway of B
Paper: GuaA and GuaB Are Essential for Borrelia burgdorferi Survival in the Tick-Mouse Infection Cycle . Mollie W. Jewett, et al. J Bacteriol. 2009 Oct;191(20):6231-6241. PMC2753021, F1

Caption: Pivotal role of the GuaAB proteins in the purine salvage pathway of B. burgdorferi. A novel pathway for purine salvage has recently been elucidated for B. burgdorferi (). Extracellular adenine and hypoxanthine are salvaged by B. burgdorferi from mammalian and tick host environments (). Following transport, adenine can be converted to hypoxanthine by adenine deaminase (BBK17) (). This pathway proposes two possible fates for hypoxanthine, as follows. (i) Hypoxanthine is converted to IMP by a putative xanthine-guanine phosphoribosyl transferase (BB0103), IMP is converted to XMP by IMPDH (GuaB or BBB17), and XMP is converted to GMP by GMP synthase (GuaA or BBB18), resulting in guanine nucleotides for RNA synthesis. (ii) Direct transport of deoxynucleosides appears to provide a source of deoxyribose for interconversion of hypoxanthine to deoxyinosine by a deoxyribosyl transferase (BB0426) (). dIMP is generated by a putative deoxynucleotide kinase (BB0239). GuaB converts dIMP to dXMP, and GuaA converts dXMP to dGMP, providing guanine deoxynucleotides for DNA synthesis (). Salvage of free guanine nucleosides and guanine deoxynucleosides, when they are available in the host environment, may allow B. burgdorferi to circumvent the GuaAB requirement for GMP and dGMP biosynthesis. The dashed arrows indicate dephosphorylation of nucleotide monophosphate or deoxynucleotide monophosphate prior to transport by the spirochete and rephosphorylation of nucleoside and deoxynucleoside to nucleotide triphosphate and deoxynucleotide triphosphate, respectively, for RNA and DNA synthesis. NMP, nucleotide monophosphate; N, nucleoside; dN, deoxynucleoside; dNMP, deoxynucleotide monophosphate; OM, outer membrane; IM, inner membrane.
